Lyssavirus RNA-directed RNA polymerase L
KEGG ortholog K21316
Symbol: L
EC: 2.7.7.48, 3.6.1.-, 2.7.7.88, 2.1.1.375

[Pathways]
- Viral replication (map03240)
- Virion - Ebolavirus, Lyssavirus and Morbillivirus (map03265)

[Functional classification]
- KEGG Orthology (KO) > Brite Hierarchies > Viral protein families > Viral proteins
- Enzymes > 2. Transferases > 2.1  Transferring one-carbon groups > 2.1.1  Methyltransferases > 2.1.1.375  NNS virus cap methyltransferase
- Enzymes > 2. Transferases > 2.7  Transferring phosphorus-containing groups > 2.7.7  Nucleotidyltransferases > 2.7.7.48  RNA-directed RNA polymerase
- Enzymes > 2. Transferases > 2.7  Transferring phosphorus-containing groups > 2.7.7  Nucleotidyltransferases > 2.7.7.88  GDP polyribonucleotidyltransferase
- Viral proteins > -ssRNA viruses > Lyssavirus

[Cross-references]
- GO: 0003968 0004482

[References]
- Tordo N et al. Completion of the rabies virus genome sequence determination: highly conserved domains among the L (polymerase) proteins of unsegmented negative-strand RNA viruses. Virology 165:565-76 (1988) PMID:3407152
